A biochemical reaction

## Equation
Acyl-[acyl-carrier protein] + NAD+ <=> trans-2,3-Dehydroacyl-[acyl-carrier protein] + NADH + H+

## Compounds
  NAD+ (C00003, C21H28N7O14P2)
  NADH (C00004, C21H29N7O14P2)
  H+ (C00080, H)
  Acyl-[acyl-carrier protein] (C00173, C3H4OSR2)
  trans-2,3-Dehydroacyl-[acyl-carrier protein] (C00693, C3H2OSR2)

## Substrate-product pairs
  NAD+ / NADH (RC00001)
  Acyl-[acyl-carrier protein] / trans-2,3-Dehydroacyl-[acyl-carrier protein] (RC00120)

## Pathways
  Fatty acid biosynthesis (map00061)

This reaction is acyl-[acyl-carrier-protein]:NAD+ oxidoreductase.
KEGG reaction R01403

## Enzymes
  enoyl-[acyl-carrier-protein] reductase (NADH) (EC 1.3.1.9)

## Orthologs
  enoyl-[acyl-carrier protein] reductase I (fabI, K00208): Arabidopsis MOD1; E. coli fabI
  enoyl-[acyl-carrier protein] reductase / trans-2-enoyl-CoA reductase (NAD+) (fabV, ter, K00209)
  enoyl-[acyl-carrier protein] reductase II (fabK, K02371)

## Cross-references
  RHEA: 10243
